Spermidine biosynthesis in Aeropyrum pernix (strain ATCC 700893 / DSM 11879 / JCM 9820 / NBRC 100138 / K1)

Class: Amine and polyamine biosynthesis

Sub-pathway: spermidine from putrescine
Step 1 of 1: Polyamine aminopropyltransferase, gene speE (APE_0767.1), UniProt Q9YE02, EC 2.5.1.16
  S-adenosyl 3-(methylsulfanyl)propylamine + putrescine = S-methyl-5'-thioadenosine + spermidine + H(+) [RHEA:12721]
  Location: Cytoplasm
  Function: Catalyzes the irreversible transfer of a propylamine group from the amino donor S-adenosylmethioninamine (decarboxy-AdoMet) to putrescine (1,4-diaminobutane) to yield spermidine.
  Evidence for the pathway: by sequence model
